# TMEM55B, transmembrane protein 55B (Homo sapiens)

Lipid-related gene in the LIPID MAPS Proteome Database (LMP006368). Gene ID 90809. UniProt Q86T03.

Synonyms: C14orf9
Alternate names: type 1 phosphatidylinositol 4,5-bisphosphate 4-phosphatase; ptdIns-4,5-P2 4-Ptase I; type 1 PtdIns-4,5-P2 4-Ptase; ptdIns-4,5-P(2) 4-phosphatase type I
Map Location: 14q11.2
EC Number: 3.1.3.78
Summary: TMEM55B catalyzes the degradation of phosphatidylinositol 4,5-bisphosphate (PtdIns-4,5-P2) by removing the 4-phosphate (Ungewickell et al., 2005 [PubMed 16365287]).[supplied by OMIM, Mar 2008]
Catalytic Activity: 1-phosphatidyl-1D-myo-inositol 4,5- bisphosphate + H(2)O = 1-phosphatidyl-1D-myo-inositol 5-phosphate + phosphate.
Catalytic Activity: 1-phosphatidyl-myo-inositol 4,5-bisphosphate + H(2)O = 1-phosphatidyl-1D-myo-inositol 5-phosphate + phosphate.
Function: Catalyzes the hydrolysis of the 4-position phosphate of phosphatidylinositol 4,5-bisphosphate. Does not hydrolyze phosphatidylinositol 3,4,5-trisphosphate, phosphatidylinositol 3,4-bisphosphate, inositol 3,5-bisphosphate, inositol 3,4- bisphosphate, phosphatidylinositol 5-monophosphate, phosphatidylinositol 4-monophosphate and phosphatidylinositol 3- monophosphate.
Subcellular Location: Late endosome membrane ; Multi-pass membrane protein . Lysosome membrane ; Multi-pass membrane protein .
Tissue Specificity: Ubiquitous.
BioCyc pathways: 3-phosphoinositide degradation; D-myo-inositol-5-phosphate metabolism; superpathway of inositol phosphate compounds
GO function: hydrolase activity (IEA)
GO component: endosome (IEA); integral component of membrane (IEA); lysosome (IEA)
Domains: Transmembrane_protein_55A/B